23S rRNA (cytosine1962-C5)-methyltransferase
KEGG ortholog K06969
Symbol: rlmI
EC: 2.1.1.191

Functional classification:
KEGG Orthology (KO) > Brite Hierarchies > Protein families: genetic information processing > Ribosome biogenesis
Enzymes > 2. Transferases > 2.1  Transferring one-carbon groups > 2.1.1  Methyltransferases > 2.1.1.191  23S rRNA (cytosine1962-C5)-methyltransferase
Ribosome biogenesis > Prokaryotic type > rRNA modification factors > 23S rRNA modification factors

Genes in model organisms:
Escherichia coli K-12 MG1655: rlmI
Bacillus subtilis subsp. subtilis 168: ywbD
Pseudomonas aeruginosa PAO1: PA0354, PA1407

Cross-references:
COG: COG1092
GO: 0009383

References:
Purta E et al. YccW is the m5C methyltransferase specific for 23S rRNA nucleotide 1962. J Mol Biol 383:641-51 (2008) doi:10.1016/j.jmb.2008.08.061
